Protein complexes predicted from mass spectrometry experiments, hu.MAP 3.0, confidence level 1 of 6 (1 is the highest)
Organism: Homo sapiens

Complex 05040.1: RET, ITGB4
Complex 05041.1: COPS2, NEDD8, COPS6, APPBP2, COPS5, FBXO17, COPS8, KLHDC3, COPS4, COPS7B, COPS7A, COPS3
Complex 05042.1: SFRP4, B3GALNT2
Complex 05043.1: RBMS1, ZCCHC3
Complex 05044.1: PCDHB14, PCDHA11
Complex 05045.1: PABPC4L, ELAVL2, ELAVL3
Complex 05046.1: CHRNB4, TIGD6
Complex 05047.1: ZBTB5, HERC2, SPZ1, ZNF286A
Complex 05048.1: GTF2I, TIGD6
Complex 05049.1: ZNF286A, DNPEP
Complex 05050.1: CAST, LIX1L
Complex 05051.1: POTEJ, PFN3
Complex 05052.1: CHRNA1, ZDHHC9
Complex 05053.1: EEFSEC, UTP14C, UTP14A, PNO1
Complex 05054.1: WIPF3, WASL, WIPF1, ARHGEF10L
Complex 05055.1: CCL14, DNLZ
Complex 05056.1: PTGR3, JMY
Complex 05057.1: MYH9, MYH10, SYNPO
Complex 05058.1: VCP, UBXN2A, UBXN2B, VCF1, ASPSCR1, VCPKMT, NSFL1C
Complex 05059.1: ZNF598, POC1B, NUDC
Complex 05060.1: GAD2, NUFIP1
Complex 05061.1: PIK3CD, PIK3R2, PIK3R1, PIK3CA, PIK3CB, PIK3R3
Complex 05062.1: CRYZ, IARS2
Complex 05063.1: CWC25, DDX41
Complex 05064.1: PSMD11, PSMD12, PSMD14, PSMD3, PSMD10, PSMC3, PSMC2, PSMC4, PSMD8, PSMD7, PSMD4, PSMC1, PSMC5, PSMC6, UBE3A, PSMD2, PSMD6, ADRM1, PSMD5, CCDC92, TMEM31, STKLD1, ZFAND2B, CCDC74A, REX1BD, CCDC74B, PSMD1, BAG1, PAAF1, PSMD13, UCHL5
Complex 05065.1: ZNF253, FAXC, NIPBL, PGBD2, TEX2, MAU2
Complex 05066.1: MGST2, CYP26B1
Complex 05067.1: BCR, SCAI
Complex 05068.1: SLC25A12, IPO4
Complex 05069.1: NKTR, EIF4A3, CCDC9
Complex 05070.1: TLDC2, ATP6V1C1, ATP6V1A, ATP6V1G3
Complex 05071.1: PSEN1, ST3GAL1
Complex 05072.1: ENO1, ENO2, ENO3
Complex 05073.1: DNAL4, STOX1, STOX2
Complex 05074.1: ICAM3, TMEM256
Complex 05075.1: MST1R, PCDHB7
Complex 05076.1: ASNS, RNF11
Complex 05077.1: ARL6IP1, RTN4
Complex 05078.1: AXL, MST1R, PCDHB7
Complex 05079.1: ANKS6, ANKS3, NEK7, NEK6, ZNF214
